Set: LEIVAR_SSTF-C1_WT-R1-WT-RC-PIFQ-D/WT-D_DN
Species: Arabidopsis thaliana
Database: PlantGSEA
Description: Repressed SSTF Class 1 genes that are Repressed in WT-R1, WT-Rc and/or pifq-D relative to WT-D. (Dataset4 PubmedID:19920208)
Collection: Literature

Genes (339):
CASP2, CPK6, AT3G05150, AT3G59350, GPAT3, AT1G29490, AT5G25440, AIR1, PGL4, AT5G59490, AT1G62770, G6PD6, AT1G52200, CPK28, TUB6, AT3G16180, AT1G10740, AT2G39980, AT2G42990, AT1G53180, AT3G47210, VIT1, AT1G14890, AT5G63820, XTH8,
AT5G44380, AT5G16450, AT4G16770, ACA10, PCC1, TIP2;3, AGP22, PLDBETA1, AT4G23870, AT1G69526, AT5G18970, PATL2, CNGC15, SIAR1, MYB55, GASA1, PGAZAT, AT3G13610, BOR1, AT4G19880, RABC2A, AT1G15350, TIP2;2, AT5G50915, SMT3,
KCS3, AT1G17620, GlcNAc1pUT1, AT2G27830, AT2G44380, SIS, MAP70-5, GSTU13, AT1G66690, IAA6, AT5G65530, FLS3, AT2G39210, AT5G59530, AT4G09890, LNG1, AT4G34760, AT4G27450, OCT6, PME44, AT5G55550, SEN1, AT5G61570, AT3G20340, SIP4,
FLS5, AT4G15610, AT1G15670, RABB1C, ADPG1, DGR2, AT1G29020, AT5G44020, AT5G23840, AT1G69840, AT5G44920, AT4G17350, AT4G33420, EXL4, ORP4C, DIR6, TBL36, XTR6, AT1G30720, AT5G40450, AT1G47480, AT4G35070, AT2G39400, IVD, AT1G12080,
ST4C, AT2G36410, AT1G72070, CEN2, PRP2, PIP1;5, TPX2, MLO4, AT1G01640, PIP1A, PIP1C, AT2G37130, UGT76B1, AT1G19530, APK2A, IQD13, SHY2, AT4G30170, ATL15, MYB30, AT4G39675, AT4G02410, ASP4, AT1G10140, AT1G09575,
HIPP25, CYP71A16, AT4G10150, AT1G33055, AT3G24715, ZFP5, AT1G70810, AT1G71740, AT3G24450, CSLC04, AT1G05170, MLP329, AT1G19020, UCC1, CYP710A1, AT2G39430, AKR4C8, ATPMEPCRD, AT1G27670, AT2G32280, FLA9, CCR2, SCPL27, GALS2, FDH,
CYP72C1, GIK, GRF8, AT5G22555, AT3G03270, RAB7A, CYP81D11, XTH30, AT3G62860, AT3G60520, AT5G40590, SNRK2.7, AT1G66800, sks3, AT4G19670, ROT3, AT1G29460, VLN2, P1R3, MES1, AT1G61667, RGF7, PATL1, MYB31, ENGase85A,
ORP3B, UGT71D1, CYP705A22, AT3G01190, GUS2, SAUR27, IAA7, RPA, AT1G29450, SAUR68, AT4G15390, NRT1.5, RABA5d, SDR4, GRXC1, SIB2, AT5G23830, BSK5, CYSD2, AT1G17430, AT5G20550, MYB86, AT4G16260, PCAP1, AT1G26270,
AGP14, AT3G54200, SULTR1;2, AT1G19380, CAT6, NUDT8, BCAT-2, AT5G44440, AT5G02170, AT1G02700, AT1G72200, AT2G30990, ESB1, CIPK25, SFH3, AT5G35200, GSTU24, SYP23, AT1G63220, SAUR28, CASP5, AT5G10580, SWEET16, TPST, AT5G41900,
TRM26, AT3G55310, AT5G23870, AT1G62480, iqd9, AT1G42470, AT1G07750, AT5G23460, IAA2, AT1G61160, UMAMIT4, AT1G30750, XTH17, AT2G18010, AT5G02230, AT5G48900, AT4G30410, AT4G32350, LHT1, AT5G66650, AT4G23030, PRA1.B6, WAVH1, CHIA, EXLA1,
AT4G16500, AT3G05920, AT5G57480, AT4G22610, KAN3, CRK25, PRA1.F1, AT5G61660, AT5G39580, CYP705A25, AT2G38610, AT5G46900, Phox4, AT3G54120, IGMT1, AT3G05900, RALFL32, AT3G48970, AT4G35320, scpl40, KCS1, AT1G19540, ALDH7B4, SUMO3, TBL38,
AT5G22580, RABA6a, GOX3, AT1G07740, CASP3, PGSIP7, CCR3, ALF5, TET8, HCHIB, AtHB23, AT5G49800, AT1G29500, AT1G49570, AT5G23750, AT1G02660, CASP1, PRXCB, GSTZ1, CDEF1, AT3G51890, PER64, RABG3B, MYB59, AT4G38540,
AT2G30930, AT2G36220, GSTF3, AT2G05540, AT1G61260, EDA40, AT4G13580, AT1G34110, AT1G69570, AT2G43590, SCPL11, AT4G02090, FLP, BSK8, AT2G39530, FLA2, AT1G72790, FRA8, MGD2, DRT100, AT3G02620, AT4G14380, AT5G61820, AT1G61590, AT5G62860,
AT5G45500, DIN2, ADF9, UGE1, DWF4, AT3G43430, TBL37, AT4G13180, AT3G13760, GulLO3, RGF6, PSK2, CEJ1, BON1
